FUM1 (SGD:S000006183)
GO-CAM causal activity model. Organism: Saccharomyces cerevisiae S288C.

Annotated activities:
- FUM1 has fumarate hydratase activity [direct assay: PMID 3040736]
- FUM1 acts in tricarboxylic acid cycle [mutant phenotype: PMID 1587456]
- FUM1 acts in fumarate metabolic process [mutant phenotype: PMID 1587456]
Other statements:
- FUM1 (located in cytosol) [direct assay: PMID 11585823]
- FUM1 (located in mitochondrial matrix) [direct assay: PMID 11585823]
- FUM1 (located in mitochondrion) [high throughput direct assay: PMID 16823961]